EC 3.2.1.3: glucan 1,4-alpha-glucosidase

Reaction catalysed:
- Hydrolysis of terminal (1->4)-linked alpha-D-glucose residues successively from non-reducing ends of the chains with release of beta-D-glucose
Other names: 4-alpha-D-glucan glucohydrolase; amyloglucosidase; exo-1,4-alpha-glucosidase; gamma-amylase; glucoamylase; lysosomal alpha-glucosidase
Comments:
- Most forms of the enzyme can also rapidly hydrolyze (1->6)-alpha-D-glucosidic bonds when the next bond in the sequence is (1->4), and some preparations of this enzyme hydrolyze (1->6)- and (1->3)-alpha-D-glucosidic bonds in other polysaccharides.
- This entry covers all such enzymes with configuration-inverting activity that act on polysaccharides more rapidly than on oligosaccharides.
- EC 3.2.1.20 from mammalian intestine can catalyze similar reactions but prefers oligosaccharides and retains the anomeric configuration of the release glucosyl units.
Class: Hydrolases (EC 3.-.-.-) > Glycosylases (EC 3.2.-.-) > Glycosidases, i.e. enzymes hydrolyzing O- and S-glycosyl compounds (EC 3.2.1.-)
Cofactors recorded on its proteins: Ca(2+) (1)
Pathways recorded on its proteins:
- Glycan degradation; starch degradation (1)

Swiss-Prot proteins (24 in 22 organisms):
- Amorphotheca resinae (Creosote fungus) (Hormoconis resinae): GAMP (Q03045)
- Aspergillus awamori (Black koji mold): GLAA (P69327)
- Aspergillus kawachii (White koji mold) (Aspergillus awamori var. kawachi): gaI (P23176)
- Aspergillus niger: GLAA (P69328)
- Aspergillus oryzae (strain ATCC 42149 / RIB 40) (Yellow koji mold): glaA (P36914)
- Aspergillus usamii (Aspergillus shirousami): glaA (P22832)
- Bacillus licheniformis: C0HJE2
- Bacteroides thetaiotaomicron (strain ATCC 29148 / DSM 2079 / JCM 5827 / CCUG 10774 / NCTC 10582 / VPI-5482 / E50): susB (G8JZS4)
- Blastobotrys adeninivorans (Yeast) (Arxula adeninivorans): GAA (P42042)
- Candida albicans (strain SC5314 / ATCC MYA-2876) (Yeast): GAM1 (O74254)
- Clostridium sp. (strain G0005): cga (P29761)
- Homo sapiens (Human): MGAM2 (Q2M2H8)
- Neurospora crassa (strain ATCC 24698 / 74-OR23-1A / CBS 708.71 / DSM 1257 / FGSC 987): gla-1 (P14804)
- Rhizopus delemar (strain RA 99-880 / ATCC MYA-4621 / FGSC 9543 / NRRL 43880) (Mucormycosis agent) (Rhizopus arrhizus var. delemar): amyD (I1BYW6)
- Rhizopus oryzae (Mucormycosis agent) (Rhizopus arrhizus var. delemar): P07683
- Saccharomyces cerevisiae (Baker's yeast): STA1 (P04065), STA2 (P29760)
- Saccharomyces cerevisiae (strain ATCC 204508 / S288c) (Baker's yeast): SGA1 (P08019)
- Saccharomycopsis fibuligera (Yeast): GLU1 (P08017), GLA1 (P26989)
- Schizophyllum commune (strain H4-8 / FGSC 9210) (Split gill fungus): SCHCODRAFT_57589 (D8Q9M3)
- Schizosaccharomyces pombe (strain 972 / ATCC 24843) (Fission yeast): meu17 (O60087)
- Schwanniomyces occidentalis (Yeast) (Debaryomyces occidentalis): GAM1 (P22861)
- Trichophyton mentagrophytes (strain ATCC MYA-4681 / CBS 112371) (Arthroderma benhamiae): ARB_02327-1 (P0DN29)
